POB3 (SGD:S000004534)
GO-CAM causal activity model. Organism: Saccharomyces cerevisiae S288C.

Annotated activities:
- CPX-3215 has histone chaperone activity; occurs in nucleus [direct assay: PMID 38748572]
- POB3 acts in positive regulation of RNA polymerase II transcription preinitiation complex assembly [direct assay: PMID 15987999]
- POB3 acts in DNA-templated DNA replication [mutant phenotype: PMID 10924459]
- POB3 acts in chromatin organization [direct assay: PMID 15082784]
Other statements:
- POB3 (contributes to chromatin binding) [direct assay: PMID 10413469]
- POB3 (contributes to histone binding) [direct assay: PMID 18089575]
- POB3 (contributes to nucleosome binding) [direct assay: PMID 11432837]
- POB3 (located in chromatin) [direct assay: PMID 10413469]
- POB3 (part of FACT complex) [direct assay: PMID 9705338]